RHEA:12388: 4'-methoxyisoflavone 2'-hydroxylase

Enzyme classification: EC 1.14.14.89, 4'-methoxyisoflavone 2'-hydroxylase; EC 1.14.14.90, isoflavone 2'-hydroxylase
Equation: formononetin + reduced [NADPH--hemoprotein reductase] + O2 = 2'-hydroxyformononetin + oxidized [NADPH--hemoprotein reductase] + H2O + H(+)
Left side:
- formononetin [formononetin(1−)]: CHEBI:77688; formula C16H11O4, charge -1; SMILES COc1ccc(-c2coc3cc([O-])ccc3c2=O)cc1
- reduced [NADPH--hemoprotein reductase]: GENERIC:11964; reactive part FMNH2 (CHEBI:57618)
- O2 [dioxygen]: CHEBI:15379; formula O2, charge 0; SMILES O=O
Right side:
- 2'-hydroxyformononetin [2'-hydroxyformononetin(1−)]: CHEBI:77687; formula C16H11O5, charge -1; SMILES COc1ccc(-c2coc3cc([O-])ccc3c2=O)c(O)c1
- oxidized [NADPH--hemoprotein reductase]: GENERIC:11965; reactive part FMN (CHEBI:58210)
- H2O [water]: CHEBI:15377; formula H2O, charge 0; SMILES O
- H(+) [hydron]: CHEBI:15378; formula H, charge 1; SMILES [H+]
Reaction SMILES (left to right): COC1=CC=C(/C2=C/OC3=CC([O-])=CC=C3C2=O)C=C1.CC1=C(C)C=C2C(=C1)NC1=C(NC(=O)NC1=O)N2C[C@H](O)[C@H](O)[C@H](O)COP(=O)([O-])[O-].O=O>>COC1=CC(O)=C(C2=COC3=C(/C=C\C([O-])=C/3)C2=O)C=C1.CC1=C(C)C=C2C(=C1)/N=C1/C(=O)[N-]C(=O)N=C1N2C[C@H](O)[C@H](O)[C@H](O)COP(=O)([O-])[O-].[H]O[H].[H+]
Status: approved, chemically balanced.
Gene Ontology function: GO:0047957 4'-methoxyisoflavone 2'-hydroxylase activity
Cross-references: MetaCyc ISOFLAVONE-2-HYDROXYLASE-RXN; KEGG R06560
Comment: Published in: Hinderer, W., Flentje, U. and Barz, W. Microsomal isoflavone 2′-hydroxylases and 3′-hydroxylases from chickpea (Cicer arietinum L) cell-suspensions induced for pterocarpan phytoalexin formation. FEBS Lett. 214 (1987) 101–106.
Specific form of: a 2'-unsubstituted isoflavone + reduced [NADPH--hemoprotein reductase] + O2 = a 2'-hydroxyisoflavone + oxidized [NADPH--hemoprotein reductase] + H2O + H(+) (RHEA:18849)

Enzymes curated in Swiss-Prot (1 proteins, 1 organisms):
- Medicago truncatula (Barrel medic) (Medicago tribuloides): CYP81E7, Isoflavone 2'-hydroxylase (Q6WNR0; experimental; PMID:14617078)

Literature: PMID:14617078
